Both calcium channel signaling and ITIM containing receptor signaling are involved in leukemia progression by binding to and activating the Ca2+/calmodulin dependent protein kinase family
Ca2+/calmodulin-dependent Protein Kinases in Leukemia Development. Changhao Cui, et al. J Cell Immunol. ;3(3):144-150. PMC8276974, F2

Intracellular Ca2+ and CaM level is upregulated in leukemia cells. The activated CaMKII will further activate different oncogenic signaling in leukemia cells, such as p42/44, NF-kB, Stat3/5, b-catenin. The signaling will translocate to the nuclear by their downstream transcription factors, such as TCF, CREB. CaMKII has also been reported to inhibit the activation of RAR to block the differentiation. ITIM containing receptors can recruit CaMKI/IV directly or indirectly by phosphatase SHP-1. CaMKI/IV can be activated by classical CaMKK pathway. The coordinated regulation of CaMKI/IV by Ca2+signaling and ITIM containing receptor signaling is unknown. The activated CaMKI/IV then induce phosphorylation of the transcription factor CREB. Finally, these signaling pathway will activate downstream genes to initiate the regulation of self-renewal, survival and differentiation of leukemia cells.

Possible Homo sapiens genes, matched automatically to the figure's text: BOC, STAT3, CTNNB1
